# SFMBT2
Organism: Homo sapiens
Identifier: Q5VUG0
Protein name: Scm-like with four MBT domains protein 2

Regulation collected from pathway and interaction resources:
1. FOXP3 (Forkhead box protein P3) regulates transcription of SFMBT2 [HTRIdb; PMID 20554955]
2. Binding partners, no direction known: PHC1 [HINT, IntAct; PMID 33961781, 32296183]

Intercellular roles and location: intracellular